Inhibition of RhoA/Rho kinase signaling pathway by fasudil protects against kainic acid‐induced neurite injury
Inhibition of RhoA/Rho kinase signaling pathway by fasudil protects against kainic acid‐induced neurite injury. Yingchun Xiang, et al. Brain Behav. 2021 Aug;11(8):e2266. PMC8413774, F7

Schematic mechanism of RhoA‐Rho kinase siganling pathway in neurite extension and spine growth in vitro

Text mining of the figure suggests these Homo sapiens genes: LIMK1
